Life cycle of Chlamydomonas and description of treatment groups
Comparative genomics in Chlamydomonas and Plasmodium identifies an ancient nuclear envelope protein family essential for sexual reproduction in protists, fungi, plants, and vertebrates. Jue Ning, et al. Genes Dev. 2013 May 15;27(10):1198-1215. PMC3672651, F1

Life cycle of Chlamydomonas and description of treatment groups. (A) Gametes are formed when vegetative plus and minus cells undergo gametogenesis induced by nitrogen deprivation. When gametes of opposite mating type are mixed, they adhere to each other by adhesion molecules on their flagella—SAG1 on plus gametes and SAD1 on minus gametes. Flagellar adhesion induces gamete activation and an increase in cAMP that leads to release of cell walls, erection of mating structures at the apical ends of the gamete cell bodies (shown at top right), and several other cellular and biochemical changes that prepare the gametes for cell fusion. All of the events associated with gamete activation can be induced in gametes of a single mating type by incubating them in dibutyryl cAMP. The mating structure adhesion molecule FUS1 on the plus gamete binds to an unidentified receptor on the minus mating structure, and the membranes of the two structures fuse through the action of the minus gamete-specific fusion protein HAP2. Upon coalescence into a quadriflagellated zygote, the plus gamete-specific homeodomain protein GSP1 interacts with the minus gamete-specific homeodomain protein GSM1 to form a complex essential for activation of the zygote developmental pathway. Within several hours, the plus and minus nuclei congress and undergo fusion to form the diploid zygote nucleus. Upon return to the light after an obligatory period (at least 5 d) in the dark, the zygote undergoes DNA replication and meiosis, and the resulting four haploid progeny are released (germination) from the remnant of the mother cell wall and enter the vegetative part of their life cycle (). (B) The following eight samples were analyzed by RNA-seq: asynchronously growing vegetative cells (V-asyn), synchronously growing vegetative cells (V-syn), resting mating type minus gametes (MG), lysin-treated minus gametes (MG-L), dibutyryl cAMP-activated minus gametes (MG-A), resting mating type plus gametes (PG), lysin-treated plus gametes (PG-L), and dibutyryl cAMP-activated plus gametes (PG-A).
